Pathway figure: Proposed model for the suppression of inflammatory cytokine production by globular adiponectin in LPS-stimulated macrophages
Paper: Role of p62 in the suppression of inflammatory cytokine production by adiponectin in macrophages: Involvement of autophagy and p21/Nrf2 axis. Nirmala Tilija Pun, et al. Sci Rep. 2017;7:393. PMC5428427, F8
Possible Homo sapiens genes, matched automatically to the figure's text: ADIPOR2, ADIPOR1, KEAP1, TRAF6, IL16
Possible Mus musculus genes, matched automatically to the figure's text: Adipor2, Adipor1, Keap1, Traf6, Il16

Caption: Proposed model for the suppression of inflammatory cytokine production by globular adiponectin in LPS-stimulated macrophages. LPS stimulates the production of various inflammatory cytokines including TNF-α and IL-1β through activation of TRAF6/p38 MAPK/NF-κB pathway in macrophages. Stimulation of macrophages with globular adiponectin results in the inhibition of LPS-stimulated inflammatory cytokines production via modulation of TRAF6 expression and p38 MAPK phosphorylation. The modulatory effects of globular adiponectin on inflammatory signaling cascade are mediated by autophagy induction. Increased p62 cellular level plays a vital role in globular adiponectin- mediated autophagy induction in macrophages, while the detailed mechanisms underlying autophagy activation by p62 remain to be investigated. Nrf2 plays a crucial role in transcriptional activation of p62 and p21 induction enhanced cellular Nrf2 level by preventing Nrf2 ubiquitination leading to its stabilization, collectively indicating that the p21/Nrf2 axis critically contributes to the up-regulation of p62 by globular adiponectin. Finally, it appears that anti-inflammation and autophagy inducing effects of globular adiponectin in macrophages are mainly generated through adipoR2-mediated signaling, rather than adipoR1. AdipoR1: adiponectin receptor type 1, AdipoR2: adiponectin receptor type 2, Keap1: Kelch ECH-associating protein 1, Nrf2: nuclear factor erythroid E2-related factor 2, TLR4: Toll-like receptor 4, TRAF6: TNF receptor-associated factor 6, ETGE/ DLG: amino acid sequence in Neh2 domain of Nrf2.
